Schematic representation of the effects of cytokinins on plant architecture in Arabidopsis and rice
Manipulation of plant architecture to enhance lignocellulosic biomass. Petra Stamm, et al. AoB Plants. 2012;2012:pls026. PMC3471074, F2

Schematic representation of the effects of cytokinins on plant architecture in Arabidopsis and rice. (A) Cytokinins induce growth of the shoot apical meristem (SAM) in a pathway that is parallel to WUSCHEL (WUS)-induced SAM growth. The meristem regulators KNAT2 and STM positively regulate cytokinin-mediated SAM growth by inducing cytokinin biosynthesis via IPT gene expression, and by repressing negative regulators of cytokinin signalling, type-A ARRs. LONELY GUY (LOG) converts cytokinins to their active forms, and thus plays a positive role in SAM growth as well. (B) Cytokinins induce axillary bud outgrowth, leading to more bushy phenotypes, an effect that is counteracted by the cytokinin-degrading enzymes of the CKX family. (C) They repress root growth via effects on auxin action, both by repressing auxin transport (PIN proteins) and by inducing SHY2/IAA3, a negative regulator of auxin signalling. Arrows indicate an induction or activation (positive effect); diamonds suggest inhibition or repression (negative effect). This model is based on current knowledge obtained mainly from work on Arabidopsis and rice.
